4-nitrophenyl laurate
Homo sapiens, Comparative Toxicogenomics Database, MeSH C050014

Interactions in context:
- CES1 protein binds to and results in increased hydrolysis of 4-nitrophenyl laurate (PMID 16282638)
